# LRFN2
Organism: Homo sapiens
Protein name: Leucine-rich repeat and fibronectin type-III domain-containing protein 2

Ligands in cell-cell communication lists:
1. SIGLEC8 (Sialic acid-binding Ig-like lectin 8): listed by Cellinker (via LIANA), NicheNet v2